Pathway figure: TI2-induced subnetwork
Paper: Mathematical modeling of the molecular switch of TNFR1-mediated signaling pathways applying Petri net formalism and in silico knockout analysis. Leonie K. Amstein, et al. PLoS Comput Biol. 2022 Aug;18(8):e1010383. PMC9467317, F4
Possible Homo sapiens genes, matched automatically to the figure's text: TNF, TRADD, PROC, MLKL, BAX, CYLD, IK, XIAP, FADD, CP, DES, CBX2, APP, CASP3, CASP9

Caption: The TI2-induced subnetwork was highlighted green in the PN model of . The subnetwork covers the formation of complex IIb (place CIIb indicated by a red arrow) and induction of apoptosis (transition Apoptosis indicated by a red arrow) via the activation of CASP3 (places CASP3 as logical places indicated by a red arrows) in the extrinsic pathway. Additional logical places that connected graphical subnetworks were Procaspase3 and TRADD:RIP1, each marked by a red arrow.
